MNXR105935: Amino Acid-Polyamine-Organocation (APC)

Reaction: glycine [side 1] + L-ornithine [side 2] = glycine [side 2] + L-ornithine [side 1]
Mass and charge balanced. Transport between compartments.
Compounds:
- glycine (MNXM29; chebi:57305), C2H5NO2, charge 0, SMILES [NH3+]CC(=O)[O-]
- L-ornithine (MNXM741175; chebi:46911), C5H13N2O2, charge 1, SMILES [NH3+]CCC[C@H]([NH3+])C(=O)[O-]
EC numbers: 2.A.3.8.15

The same reaction in each source database:
- BiGG r2024 (Amino Acid-Polyamine-Organocation (APC)): Ornithine [cytosol] + Glycine [extracellular] = Glycine [cytosol] + Ornithine [extracellular]
- VMH r2024: Glycine [cytosol] + Ornithine [extracellular] => Ornithine [cytosol] + Glycine [extracellular]
